Pathway figure: Advances in research on the effects of platelet activation in acute lung injury (Review)
Paper: Advances in research on the effects of platelet activation in acute lung injury (Review). Yuan Xin, et al. Biomed Rep. 2022 Mar;16(3):17. PMC8814673, F2
Text mining of the figure suggests these Homo sapiens genes: MAPK1, SYK, TNF, SRC

Caption: Platelet receptor ligand signaling pathway activation regulates lung injury. ITAM, immunoreceptor tyrosine-based activation motif; CLEC-2, C-type lectin-like receptor 2; MAPK1, mitogen-activated protein kinase 1; GPCR, G protein-coupled receptor; ADP, adenosine diphosphate; PKC, protein kinase C; Syk, spleen tyrosine kinase.
